Pathway: tRNA-queuosine biosynthesis
Organism: Acinetobacter baumannii (strain AB307-0294)

Class: tRNA modification

Member: S-adenosylmethionine:tRNA ribosyltransferase-isomerase, gene queA (ABBFA_000553), UniProt B7GWL7, EC 2.4.99.17
  7-aminomethyl-7-carbaguanosine(34) in tRNA + S-adenosyl-L-methionine = epoxyqueuosine(34) in tRNA + adenine + L-methionine + 2 H(+) [RHEA:32155]
  Location: Cytoplasm
  Evidence for the pathway: by sequence model
Member: NADPH-dependent 7-cyano-7-deazaguanine reductase, gene queF (ABBFA_001128), UniProt B7GZQ9, EC 1.7.1.13
  7-aminomethyl-7-carbaguanine + 2 NADP(+) = 7-cyano-7-carbaguanine + 2 NADPH + 3 H(+) [RHEA:13409]
  Location: Cytoplasm
  Function: Catalyzes the NADPH-dependent reduction of 7-cyano-7-deazaguanine (preQ0) to 7-aminomethyl-7-deazaguanine (preQ1).
  Evidence for the pathway: by sequence model
Member: Queuine tRNA-ribosyltransferase, gene tgt (ABBFA_000550), UniProt B7GWL4, EC 2.4.2.29
  7-aminomethyl-7-carbaguanine + guanosine(34) in tRNA = 7-aminomethyl-7-carbaguanosine(34) in tRNA + guanine [RHEA:24104]
  Cofactors: Zn(2+)
  Evidence for the pathway: by sequence model
